AGG2, G-protein gamma subunit 2 (Arabidopsis thaliana)
======================================================

Lipid-related gene in the LIPID MAPS Proteome Database (LMP010453). Gene ID 825532. UniProt Q93V47.

Synonyms: G-protein gamma subunit 2
Alternate names: G-protein gamma subunit 2
Summary: heterotrimeric G-protein gamma subunit 2(AGG2)
Disruption Phenotype: Hypersensitive to auxin-mediated induction of lateral roots, within the epidermis and/or cortex, attenuating basipetally transported auxin and graviresponsiveness. Enhanced sensitivity to glucose. Abnormal roots architecture. Enhanced susceptibility to necrotrophic and vascular pathogenic fungi, such as Plectosphaerella cucumerina associated with a disturbed expression of genes involved in cell wall metabolism (e.g. lower xylose content in cell walls). {ECO:0000269 PubMed:17468261, ECO:0000269 PubMed:19948787, ECO:0000269 PubMed:20862254, ECO:0000269 PubMed:21980142, ECO:0000269 PubMed:22209167}.
Function: Guanine nucleotide-binding proteins (G proteins) are involved as a modulator or transducer in various transmembrane signaling systems. The beta and gamma chains are required for the GTPase activity, for replacement of GDP by GTP, and for G protein- effector interaction. Involved in the abscisic acid (ABA) and ethylene signaling pathways. Regulates basipetal transport of auxin (IAA) in roots and hypocotyls, and thus modulates root architecture (e.g. lateral root formation). The heterotrimeric G- protein controls defense responses to necrotrophic and vascular fungi probably by modulating cell wall-related genes expression; involved in resistance to Plectosphaerella cucumerina. {ECO:0000269 PubMed:17383830, ECO:0000269 PubMed:17468261, ECO:0000269 PubMed:19948787, ECO:0000269 PubMed:20862254, ECO:0000269 PubMed:21980142, ECO:0000269 PubMed:22209167}.
Similarity: Contains 1 G protein gamma domain. {ECO:0000305}.
Subcellular Location: Cell membrane {ECO:0000269 PubMed:17158913, ECO:0000269 PubMed:17220359, ECO:0000269 PubMed:22068106}. Note=Localized to the cell membrane when attached to beta subunit GB1.
Subunit: G proteins are composed of 3 units, alpha, beta and gamma. GPG1 interacts with the beta subunit GB1. The dimer GB1-GG2 interacts with NDL1, NDL2 and NDL3. Binds to NUDT7. {ECO:0000269 PubMed:11513956, ECO:0000269 PubMed:17158913, ECO:0000269 PubMed:17468261, ECO:0000269 PubMed:19948787, ECO:0000269 PubMed:22068106}.
Tissue Specificity: Mostly expressed in roots (excluded from the stele), seedlings (especially at the hypocotyl/root junction), floral stems, floral buds, flowers and siliques, and, to a lower extent, in leaves (restricted to guard cells). Also present in hydathods. {ECO:0000269 PubMed:11513956, ECO:0000269 PubMed:17468261, ECO:0000269 PubMed:18441222}.
GO function: signal transducer activity (IEA)
GO process: G-protein coupled receptor signaling pathway (IEA); basipetal auxin transport (IMP); lateral root development (IMP); protein palmitoylation (IMP); protein prenylation (IMP); seed germination (IMP)
GO component: heterotrimeric G-protein complex (IDA); plasma membrane (IDA)
Domains: G-protein gamma-like domain